# 2'-3'-cGAMP(2-)
Type: small molecule
Organism: Homo sapiens
Identifier: CHEBI:143093

Targets:
- 2'-3'-cGAMP(2-) (small molecule) up-regulates the activity of STING1 by binding. PMID 23258413